RNF144B: innate immunity interactions
Curated in InnateDB. Organism: Homo sapiens.

RNF144B interacts with CEBPD (physical association; RNF144B dna). chromatin immunoprecipitation array, keratinocyte, breast, PMID 21072181